Fatty acid biosynthesis in Trichormus variabilis (strain ATCC 29413 / PCC 7937) (Anabaena variabilis)

Class: Lipid metabolism

Member: Beta-ketoacyl-[acyl-carrier-protein] synthase III, gene fabH (Ava_2729), UniProt Q3M9J4, EC 2.3.1.180
  malonyl-[ACP] + acetyl-CoA + H(+) = 3-oxobutanoyl-[ACP] + CO2 + CoA [RHEA:12080]
  Location: Cytoplasm
  Function: Catalyzes the condensation reaction of fatty acid synthesis by the addition to an acyl acceptor of two carbons from malonyl-ACP. Catalyzes the first condensation reaction which initiates fatty acid synthesis and may therefore play a role in governing the total rate of fatty acid production. Possesses both acetoacetyl-ACP synthase and acetyl transacylase activities. Its substrate specificity determines the biosynthesis of branched-chain and/or straight-chain of fatty acids.
  Evidence for the pathway: by sequence model
